Molecular approaches for spinal cord injury treatment
Molecular approaches for spinal cord injury treatment. Fernanda Martins de Almeida, et al. Neural Regen Res. 2023 Jan;18(1):23-30. PMC9241396, F3

Schematic representation of the components of growth and neurotrophic factors signaling pathway.Most of them exert their trophic effects through tyrosine kinases receptors classical activation. The FGFR (βFGF), PDGFR (PDGF), TRKA (NGF), TRKB (BDNF), and EGFR (EGF) dimerization triggers many intracellular signaling pathways, including the Ras-MAPK, the PI3K, AKT/mTOR, and PLCγ-dependent pathway. However, GFRα1 and CNTFRα1, which bind to GDNF and CNTF respectively, need to form a complex multisub unit receptors system to signal. GDNF can be signaled by GDNF-GFRα1-RET signaling complex (canonical way), or by GDNF-GFRα1-NCAM complex (alternative pathway) and activate AKT/mTOR and MAPK pathway. CNTF can signal by a heterotrimeric receptor (CNTFRα-gp130-LIFRβ) activating JAK/STATs pathway and other signaling ways. TRKs activation by these factors can promote neuronal survival, synaptic plasticity, neurite outgrowth, axon growth, protein synthesis, and cell proliferation. AKT: Ak strain transforming; BDNF: brain-derived neurotrophic factor; CNTF: ciliary neurotrophic factor; CNTFRα1: ciliary neurotrophic factor receptor α1; EGF: epidermal growth factor; EGFR: epidermal growth factor receptor; FGFR: fibroblast growth factor receptor; GDNF: glial cell line-derived neurotrophic factor; GFRα1: GDNF family receptor α1; Gp130: glycoprotein 130; JAK: janus kinase; LIFRβ: leukemia inhibitory factor receptor β; MAPK: mitogen-activated protein kinase; mTOR: mammalian target of rapamycin; NCAM: neural cell adhesion molecule; NGF: nerve growth factor; PDGF: platelet-derived growth factor; PDGFR: platelet-derived growth factor receptor; PI3K: phosphoinositide 3-kinase; PLCγ: phospholipase C gamma; Ras: rat sarcoma virus; RET: rearranged during transfection; STAT: signal transducer and activator of transcription; TRKA/B: tyrosine kinase receptor A/B; βFGF: fibroblast growth factor beta.
